Text mining of the figure suggests these Homo sapiens genes: ACHE, BCHE, TLR9

Caption: Oligonucleotide discriminators of the TLR9-cholinergic links. Left: miRNA regulators suppress the production of AChE and BChE, thus modifying ACh levels and regulating the cholinergic anti-inflammatory blockade of the NfκB pathway through the α7 nAChR. Right: Both CpG type B oligonucleotides and the BL-7040 TLR9 aptamer can activate inflammatory modifying responses, whereas the blocking aptamer ODN 2088 prevents TLR9 signaling to the NfκB pathway. Bottom: The canonical activation mode is pro-inflammatory (marked red), whereas the alternative mode is anti-inflammatory (marked blue) and induces immunosuppression, while at the same time suppressing AChE activity, increasing ACh levels and potentiating the cholinergic anti-inflammatory response.
Paper: Gut feeling: MicroRNA discriminators of the intestinal TLR9–cholinergic links. Bettina Nadorp, et al. Int Immunopharmacol. 2015 Nov;29(1):8-14. PMC4646847, F4
Pathway figure: Oligonucleotide discriminators of the TLR9-cholinergic links
